Possible Homo sapiens genes, matched automatically to the figure's text: NMUR1, RHOG, PITX2, RAC2, RAC1, RAC3

Caption: Model of heterotrimeric G protein signaling in E. histolytica. Activated EhGα1, together with guanosine triphosphate (GTP)-bound EhRacC, engages the autoinhibited EhRGS-RhoGEF (E. histolytica regulator of G protein signaling–Rho guanine nucleotide exchange factor) to promote Rac GTPase in Drosophila S2 cells, although no specific E. histolytica Rho family substrate for EhRGS-RhoGEF has yet been identified. Both EhGα1 and EhRGS-RhoGEF alter trophozoite migration, host cell attachment and cell killing by altered cysteine protease secretion., An associated G protein-coupled receptor (GPCR) is postulated but not yet established within this signaling pathway; Despite its name, the protein EhGPCR-1 is more likely a Wnt-binding factor than a ligand-activated heterotrimeric G protein GEF. DH, Dbl homology; GDP, guanosine diphosphate; PH, pleckstrin homology.
Paper: G protein signaling in the parasite Entamoeba histolytica. Dustin E Bosch, et al. Exp Mol Med. 2013 Mar;45(3):e15. PMC3641396, F2
Pathway figure: Model of heterotrimeric G protein signaling in E
